Caption: Metabolic pathway of sphingolipids. Sphingomyelin is present in the cell membrane and can be converted to ceramide by sphingomyelinase. Ceramidase can the convert ceramide into sphingosine, which is phosphorylated by the SPHKs and converted into S1P. Sphingosine can be converted into ceramide by ceramide synthase. S1P can be degraded into hexadecenal and ethanolamine phosphate by S1P lyase. S1P is also be subjected to extracellular transport by ABC transporters. S1P can be converted into sphingosine by sphingosine phosphate phosphatase. The arrows (black, yellow, dark yellow, and dotted) denote the direction of reactions. CS, ceramide synthase; SPP, sphingosine-1-phosphate phosphatase.
Paper: The Crosstalk between FcεRI and Sphingosine Signaling in Allergic Inflammation. Hyein Jo, et al. Int J Mol Sci. 2022 Nov;23(22):13892. PMC9695510, F1
Pathway figure: Crosstalk between FcERI and Sphingosine Signaling in Allergic Inflammation
